Regulator: MPC2
Type: protein
Organism: Homo sapiens
Identifier: O95563
Protein name: Mitochondrial pyruvate carrier 2

Targets:
MPC2 is a component of Mitochondrial pyruvate carrier complex (complex). PMID 40691140
MPC2 is a component of Mitochondrial pyruvate carrier complex, testis variant (complex). PMID 35278701